Source: MetaCyc pathway diagram

Processes:
1. F6P <=> D-glucopyranose 6-phosphate
   catalysed by: Pgi (inhibited by D-gluconate 6-phosphate, phosphoenolpyruvate); glucose-6-phosphate isomerase; Pgi (inhibited by D-gluconate 6-phosphate); Pgi; FruI; plastidic phosphoglucose isomerase [plastid]; cytosolic glucose-6-phosphate isomerase [cytoplasm]; PHI [amyloplast] (inhibited by Zn2+ [amyloplast], Sr2+ [amyloplast], Hg2+ [amyloplast], D-ribulose 5-phosphate [amyloplast], D-ribose 5-phosphate [amyloplast], Cd2+ [amyloplast], D-gluconate 6-phosphate [amyloplast], Ni2+ [amyloplast]); SA-36; PgiA (inhibited by β-D-fructose 1,6-bisphosphate, β-D-fructofuranose 1-phosphate, α-D-mannopyranose 6-phosphate)
2. D-glucopyranose 6-phosphate <=> α-D-glucopyranose 1-phosphate
   catalysed by: PGM 2 (needs or is activated by Mg2+); PgmA; PgcA; phosphoglucomutase-1; StpPGM; phosphoglucomutase (needs or is activated by 1H-imidazole, cys, his, α-glucose 1,6-bisphosphate, Mg2+) (inhibited by vanadate); PgmA (needs or is activated by Mg2+, α-glucose 1,6-bisphosphate); PGM 1 [cytoplasm]; PGM 2; Pgm (needs or is activated by cys, Mg2+, α-glucose 1,6-bisphosphate) (inhibited by Be2+, acetyl-CoA, coenzyme A, GTP, α-D-glucopyranose 1-phosphate, Cu+, Al3+, α-glucose 1,6-bisphosphate, Fe2+, dTDP, Mn2+, p-chloromercuribenzoate); AlgC; phosphoglucomutase-2 (inhibited by Li+); PgmA (inhibited by β-D-fructose 2,6-bisphosphate); phosphoglucomutase
3. α-D-glucopyranose 1-phosphate + ATP + H+ => diphosphate + ADP-α-D-glucose
   catalysed by: AGPase (Adg1, Adg2) (needs or is activated by 3-phospho-D-glycerate [chloroplast]) (inhibited by phosphate [chloroplast]); GlgC; Cre13.g567950.t1.1 (needs or is activated by 3-phospho-D-glycerate); AGPase (STGLS, STGLL) (needs or is activated by 3-phospho-D-glycerate [plastid]) (inhibited by phosphate [plastid]); ADP-glucose pyrophosphorylase (Cre13.g567950.t1.1, 136037) (needs or is activated by 3-phospho-D-glycerate) (inhibited by phosphate); GlgC (needs or is activated by Mg2+, β-D-fructose 1,6-bisphosphate, hexanediol 1,6-bisphosphate, PLP, pyruvate) (inhibited by AMP, diphosphate); 136037
4. a 1,4-α-D-glucan + ADP-α-D-glucose <=> ADP + a 1,4-α-D-glucan
   catalysed by: SSI; SSIII; GBSII; AT5G24300 [chloroplast stroma]; GlgA (inhibited by ADP)
5. a 1,4-α-D-glucan => a (1,6)-α-D-glucosyl-(1,4)-α-glucan
   catalysed by: SBEII (needs or is activated by phosphate [plastid]); 1,4-alpha-glucan branching enzyme [chloroplast stroma]; SBEI (needs or is activated by phosphate [plastid])
6. H2O [chloroplast stroma] + a (1,6)-α-D-glucosyl-(1,4)-α-glucan [chloroplast stroma] => a (1,6)-α-D-glucosyl-(1,4)-α-glucan [chloroplast stroma] + a malto-oligosaccharide [chloroplast stroma]
   catalysed by: isoamylase catalytic subunit [chloroplast]; isoamylase (isoamylase non-catalytic subunit, isoamylase catalytic subunit); isoamylase
7. a (1,6)-α-D-glucosyl-(1,4)-α-glucan [chloroplast stroma] => amylopectin [chloroplast stroma]
8. α-amylose => amylopectin
9. amylopectin + α-amylose => starch
10. a 1,4-α-D-glucan [chloroplast stroma] + ADP-α-D-glucose [chloroplast stroma] => α-amylose [chloroplast stroma] + ADP [chloroplast stroma]
   catalysed by: granule-bound starch synthase I [plastid]; GBSSI; GSSBI

Pathway name: starch biosynthesis

Identifier: PWY-622
